IKBKG tetramer complex (NF-kappa-B essential modulator, IKBKG, UniProt Q9Y6K9)

Organism: Homo sapiens

Function:
Regulatory subunit of the IKK core complex which phosphorylates inhibitors of NF-kappa-B thus leading to the dissociation of the inhibitor/NF-kappa-B complex and ultimately the degradation of the inhibitor. Its binding to scaffolding polyubiquitin seems to play a role in IKK activation by multiple signaling receptor pathways. However, the specific type of polyubiquitin recognized upon cell stimulation (either 'Lys-63'-linked or linear polyubiquitin) and its functional importance is reported conflictingly. Also considered to be a mediator for TAX activation of NF-kappa-B. Could be implicated in NF-kappa-B-mediated protection from cytokine toxicity. Essential for viral activation of IRF3. Involved in TLR3- and IFIH1-mediated antiviral innate response; this function requires 'Lys-27'-linked polyubiquitination.